Relations of Homo sapiens GNRHR in Comparative Toxicogenomics Database, through Pathway Commons
This database curates links between chemicals and genes. Its gene-to-gene pairs are inferred by rule, often only because both genes are linked to the same chemical, so the cited papers may not show a direct effect.

GNRHR changes the state of NFKBIA [PMID 12574206].
GNRHR controls expression of CXCL8 [PMID 12574206].
GNRHR has its state changed by GSTT1 [PMID 15935803, 18282756].
GNRHR is affected by 2,4-dinitrophenol [PMID 15212170]; CGP 52608 [PMID 28238834]; Lactic Acid [PMID 30851411]; Zinc deficiency [PMID 16979875]; ammonium hexachloroplatinate [PMID 19527780]; benzene; benzo[a]pyrene [PMID 22316170]; bifenthrin [PMID 24938463]; buserelin [PMID 15212170]; carmustine [PMID 15980968]; ethylparaben [PMID 37690743]; hexamethylene diisocyanate [PMID 19527780]; maleic acid [PMID 28392987]; nickel atom [PMID 14575637]; phorbol 13-acetate 12-myristate [PMID 16979875]; trichostatin A [PMID 14575637]; trimellitic anhydride [PMID 19527780].
GNRHR is in a complex with RORA.